One subsystem of Escherichia_coli_MG1655_HMOs (BioModels MODEL2405300001), a genome-scale metabolic model of Escherichia coli: 33 reactions and 7 genes.
The model assigns no subsystems; reactions are grouped by the KEGG pathway of their KEGG reaction, so a group may be only a fragment of its pathway.

1. Acyl-CoA dehydrogenase (butanoyl-CoA), EC 1.3.3.6, 1.3.8.1, 1.3.8.7, 1.3.99.-, 1.3.99.3
   Butanoyl-CoA + FAD => Crotonoyl-CoA + FADH2  (cytosol)
   Genes: NP_414756.2

2. 3-hydroxyacyl-CoA dehydratase (3-hydroxybutanoyl-CoA), EC 4.2.1.150, 4.2.1.17, 4.2.1.55
   (S)-3-Hydroxybutanoyl-CoA <=> Crotonoyl-CoA + H2O  (cytosol)
   Genes: NP_416843.1 or NP_418288.1

3. Acyl-CoA dehydrogenase (octanoyl-CoA), EC 1.3.3.6, 1.3.8.7, 1.3.8.8, 1.3.99.-, 1.3.99.3
   FAD + Octanoyl-CoA (n-C8:0CoA) <=> FADH2 + Trans-Oct-2-enoyl-CoA  (cytosol)
   Genes: NP_414756.2

4. 3-hydroxyacyl-CoA dehydratase (3-hydroxyoctanoyl-CoA), EC 4.2.1.17, 4.2.1.74
   (S)-3-Hydroxyoctanoyl-CoA <=> H2O + Trans-Oct-2-enoyl-CoA  (cytosol)
   Genes: NP_416843.1 or NP_418288.1

5. Acyl-CoA dehydrogenase (dodecanoyl-CoA), EC 1.3.3.6, 1.3.8.7, 1.3.8.8, 1.3.99.-, 1.3.99.3
   Dodecanoyl-CoA (n-C12:0CoA) + FAD <=> Trans-Dodec-2-enoyl-CoA + FADH2  (cytosol)
   Genes: NP_414756.2

6. 3-hydroxyacyl-CoA dehydratase (3-hydroxydodecanoyl-CoA), EC 4.2.1.17, 4.2.1.74
   (S)-3-Hydroxydodecanoyl-CoA <=> Trans-Dodec-2-enoyl-CoA + H2O  (cytosol)
   Genes: NP_416843.1 or NP_418288.1

7. Acyl-CoA dehydrogenase (tetradecanoyl-CoA), EC 1.3.3.6, 1.3.8.7, 1.3.8.8, 1.3.8.9, 1.3.99.-, 1.3.99.3
   FAD + Tetradecanoyl-CoA (n-C14:0CoA) <=> FADH2 + Trans-Tetradec-2-enoyl-CoA  (cytosol)
   Genes: NP_414756.2

8. 3-hydroxyacyl-CoA dehydratase (3-hydroxytetradecanoyl-CoA), EC 4.2.1.17, 4.2.1.74
   (S)-3-Hydroxytetradecanoyl-CoA <=> H2O + Trans-Tetradec-2-enoyl-CoA  (cytosol)
   Genes: NP_416843.1 or NP_418288.1

9. Acyl-CoA dehydrogenase (hexadecanoyl-CoA), EC 1.3.3.6, 1.3.8.7, 1.3.8.8, 1.3.8.9, 1.3.99.-, 1.3.99.3
   FAD + Palmitoyl-CoA (n-C16:0CoA) <=> FADH2 + Trans-Hexadec-2-enoyl-CoA  (cytosol)
   Genes: NP_414756.2

10. 3-hydroxyacyl-CoA dehydratase (3-hydroxyhexadecanoyl-CoA), EC 4.2.1.17, 4.2.1.74
   (S)-3-Hydroxyhexadecanoyl-CoA <=> H2O + Trans-Hexadec-2-enoyl-CoA  (cytosol)
   Genes: NP_416843.1 or NP_418288.1

11. Glutaryl-CoA synthetase, EC 6.2.1.6
   ATP + CoA + Glutarate => ADP + Glutaryl-CoA mitochondria + Phosphate  (cytosol)
   Genes: NP_415257.1

12. Acetyl-CoA C-acetyltransferase, EC 2.3.1.9
   2 Acetyl-CoA <=> Acetoacetyl-CoA + CoA  (cytosol)
   Genes: NP_416728.1 or NP_416844.1 or YP_026272.1

13. 3-hydroxyacyl-CoA dehydrogenase (acetoacetyl-CoA), EC 1.1.1.35
   Acetoacetyl-CoA + H+ + NADH <=> (S)-3-Hydroxybutanoyl-CoA + NAD+  (cytosol)
   Genes: NP_416843.1 or NP_418288.1

14. 3-hydroxyacyl-CoA dehydrogenase (acetoacetyl-CoA), EC 1.1.1.35
   (S)-3-Hydroxybutanoyl-CoA + NAD+ => Acetoacetyl-CoA + H+ + NADH  (cytosol)
   Genes: NP_416843.1 or NP_418288.1

15. 3-ketoacyl-CoA thiolase, EC 2.3.1.9
   Acetoacetyl-CoA + CoA => 2 Acetyl-CoA  (cytosol)
   Genes: NP_416844.1 or YP_026272.1

16. Acetyl-CoA C-acyltransferase (butanoyl-CoA) (r), EC 2.3.1.16, 2.3.1.9
   Acetyl-CoA + Butanoyl-CoA <=> 3-Oxohexanoyl-CoA + CoA  (cytosol)
   Genes: NP_416844.1 or YP_026272.1

17. 3-hydroxyacyl-CoA dehydrogenase (3-oxohexanoyl-CoA), EC 1.1.1.211, 1.1.1.35
   3-Oxohexanoyl-CoA + H+ + NADH <=> (S)-3-Hydroxyhexanoyl-CoA + NAD+  (cytosol)
   Genes: NP_416843.1 or NP_418288.1

18. 3-hydroxyacyl-CoA dehydratase (3-hydroxyhexanoyl-CoA), EC 4.2.1.17, 4.2.1.74
   (S)-3-Hydroxyhexanoyl-CoA <=> H2O + Trans-Hex-2-enoyl-CoA  (cytosol)
   Genes: NP_416843.1 or NP_418288.1

19. 3-hydroxyacyl-CoA dehydrogenase (3-oxohexanoyl-CoA), EC 1.1.1.211, 1.1.1.35
   (S)-3-Hydroxyhexanoyl-CoA + NAD+ => 3-Oxohexanoyl-CoA + H+ + NADH  (cytosol)
   Genes: NP_416843.1 or NP_418288.1

20. Acetyl-CoA C-acyltransferase (octanoyl-CoA) (r), EC 2.3.1.16, 2.3.1.9
   Acetyl-CoA + Octanoyl-CoA (n-C8:0CoA) <=> 3-Oxodecanoyl-CoA + CoA  (cytosol)
   Genes: NP_416844.1 or YP_026272.1

21. 3-hydroxyacyl-CoA dehydrogenase (3-oxodecanoyl-CoA), EC 1.1.1.211, 1.1.1.35
   3-Oxodecanoyl-CoA + H+ + NADH <=> (S)-3-Hydroxydecanoyl-CoA + NAD+  (cytosol)
   Genes: NP_416843.1 or NP_418288.1

22. 3-hydroxyacyl-CoA dehydratase (3-hydroxydecanoyl-CoA), EC 4.2.1.17, 4.2.1.74
   (S)-3-Hydroxydecanoyl-CoA <=> Trans-Dec-2-enoyl-CoA + H2O  (cytosol)
   Genes: NP_416843.1 or NP_418288.1

23. 3-hydroxyacyl-CoA dehydrogenase (3-oxodecanoyl-CoA), EC 1.1.1.211, 1.1.1.35
   (S)-3-Hydroxydecanoyl-CoA + NAD+ => 3-Oxodecanoyl-CoA + H+ + NADH  (cytosol)
   Genes: NP_416843.1 or NP_418288.1

24. Acetyl-CoA C-acyltransferase (dodecanoyl-CoA) (r), EC 2.3.1.16, 2.3.1.9
   Acetyl-CoA + Dodecanoyl-CoA (n-C12:0CoA) <=> 3-Oxotetradecanoyl-CoA + CoA  (cytosol)
   Genes: NP_416844.1 or YP_026272.1

25. 3-hydroxyacyl-CoA dehydrogenase (3-oxotetradecanoyl-CoA), EC 1.1.1.211, 1.1.1.35
   3-Oxotetradecanoyl-CoA + H+ + NADH <=> (S)-3-Hydroxytetradecanoyl-CoA + NAD+  (cytosol)
   Genes: NP_416843.1 or NP_418288.1

26. 3-hydroxyacyl-CoA dehydrogenase (3-oxotetradecanoyl-CoA), EC 1.1.1.211, 1.1.1.35
   (S)-3-Hydroxytetradecanoyl-CoA + NAD+ => 3-Oxotetradecanoyl-CoA + H+ + NADH  (cytosol)
   Genes: NP_416843.1 or NP_418288.1

27. Acetyl-CoA C-acyltransferase (tetradecanoyl-CoA) (r), EC 2.3.1.155, 2.3.1.16, 2.3.1.9
   Acetyl-CoA + Tetradecanoyl-CoA (n-C14:0CoA) <=> 3-Oxohexadecanoyl-CoA + CoA  (cytosol)
   Genes: NP_416844.1 or YP_026272.1

28. 3-hydroxyacyl-CoA dehydrogenase (3-oxohexadecanoyl-CoA), EC 1.1.1.211, 1.1.1.35
   3-Oxohexadecanoyl-CoA + H+ + NADH <=> (S)-3-Hydroxyhexadecanoyl-CoA + NAD+  (cytosol)
   Genes: NP_416843.1 or NP_418288.1

29. 3-hydroxyacyl-CoA dehydrogenase (3-oxohexadecanoyl-CoA), EC 1.1.1.211, 1.1.1.35
   (S)-3-Hydroxyhexadecanoyl-CoA + NAD+ => 3-Oxohexadecanoyl-CoA + H+ + NADH  (cytosol)
   Genes: NP_416843.1 or NP_418288.1

30. 3-hydroxyacyl-CoA dehydrogenase (3-oxooctanoyl-CoA), EC 1.1.1.211, 1.1.1.35
   3-Oxooctanoyl-CoA + H+ + NADH <=> (S)-3-Hydroxyoctanoyl-CoA + NAD+  (cytosol)
   Genes: NP_416843.1 or NP_418288.1

31. 3-hydroxyacyl-CoA dehydrogenase (3-oxooctanoyl-CoA), EC 1.1.1.211, 1.1.1.35
   (S)-3-Hydroxyoctanoyl-CoA + NAD+ => 3-Oxooctanoyl-CoA + H+ + NADH  (cytosol)
   Genes: NP_416843.1 or NP_418288.1

32. 3-hydroxyacyl-CoA dehydrogenase (3-oxododecanoyl-CoA), EC 1.1.1.211, 1.1.1.35
   3-Oxododecanoyl-CoA + H+ + NADH <=> (S)-3-Hydroxydodecanoyl-CoA + NAD+  (cytosol)
   Genes: NP_416843.1 or NP_418288.1

33. 3-hydroxyacyl-CoA dehydrogenase (3-oxododecanoyl-CoA), EC 1.1.1.211, 1.1.1.35
   (S)-3-Hydroxydodecanoyl-CoA + NAD+ => 3-Oxododecanoyl-CoA + H+ + NADH  (cytosol)
   Genes: NP_416843.1 or NP_418288.1

Genes: NP_416728.1, NP_416844.1, YP_026272.1, NP_414756.2, NP_416843.1, NP_418288.1, NP_415257.1

Subsystem: Fatty acid degradation